hsa-miR-658
Mus musculus, miRTarBase

Content: experimentally tested microRNA to target interactions; genes are those of the organism named

Weak evidence from HITS-CLIP聽, PMID 24038734 (2):
Map4 Srsf1
